Representation of the KEGG protein process in endoplasmic reticulum pathway
IPSC-Derived Neuronal Cultures Carrying the Alzheimer’s Disease Associated TREM2 R47H Variant Enables the Construction of an Aβ-Induced Gene Regulatory Network. Soraia Martins, et al. Int J Mol Sci. 2020 Jun;21(12):4516. PMC7350255, Figure 8

Representation of the KEGG protein process in endoplasmic reticulum pathway. Upregulated DEGs genes in response to Aβ-S8C stimulation in AD2-4 neuronal cultures are shown as red boxes, upregulated DEGs genes in response to Aβ-S8C stimulation in CON 8 and AD2-4 neuronal cultures are shown in yellow boxes and downregulated DEGs in AD2-4 neuronal cultures are shown as green boxes.

Candidate Homo sapiens genes, from OCR of the figure and alias matching: EXO1, CA1, HLA-DRB1, 100187907, SI, SVIP, ATF6, CASP12, ATF4, SELL, USE1, UBC
